A glycan

[Properties]
- Mass: 545.5
- Composition: (Gal)1 (GlcNAc)1 (Man)1

This glycan is (Gal)1 (GlcNAc)1 (Man)1.
KEGG glycan G00333

[References]
- Chai W et al. High prevalence of 2-mono- and 2,6-di-substituted manol-terminating sequences among O-glycans released from brain glycopeptides by reductive alkaline hydrolysis. Eur J Biochem 263:879-88 (1999) PMID:10469154
- Kogelberg H et al. NMR studies of mannitol-terminating oligosaccharides derived by reductive alkaline hydrolysis from brain glycoproteins. Carbohydr Res 331:393-401 (2001) PMID:11398981
- Yamashita K et al. Characteristics of asparagine-linked sugar chains of sphingolipid activator protein 1 purified from normal human liver and GM1 gangliosidosis (type 1) liver. Biochemistry 29:3030-9 (1990) PMID:2110822
